Candidate Homo sapiens genes, from OCR of the figure and alias matching: BPIFA1, IFNA1, CASP14, TLR4, IRF6, IFNA2, IFNA4, IFNA5, IFNA7, IFNA8, IFNA17, IFNA6, IFNA10, IFNA13, IFNA14, IFNA16, IFNA21, IFNG, IL12A, IL12B, IL12RB1, JAK2, MYD88, STAT2, STAT1, TRAF1, TRAF2, TRAF3, TRAF5, TRAF6, TRAF4, TRAF7, IRF9, IRF3, IRF7, IRF5, STAT4, GAST, IL6, CXCL8, IFNB1, CXCL10

Caption: Diagram: BPI fold-containing group A member 1 (Bpifa1) regulation of noncanonical Toll-like receptor 4 (TLR4) and interferon (IFN) signaling. Left: Bpifa1 is a lipopolysaccharide (LPS)-binding molecule and is likely to influence inflammatory signaling by modulating LPS-TLR4 interactions. In the absence of Bpifa1, impaired noncanonical TLR4 signaling through TIR domain-containing adapter-inducing INFβ1 (TRIF) results in decreased interferon regulatory factor 7 (IRF7) expression, leading to decreased IFNλ expression. Canonical LPS-TLR4 activation and cytokine expression is not affected by Bpifa1 deficiency. Middle: Bpifa1 binding to LPS facilitates immune signaling through TNF receptor associated factors (TRAF), which in turn activates IRF5 to induce interleukin (IL)-12 expression, inducing IFNγ. During Bpifa1 deficiency, key components of this pathway are downregulated (IL-12rb1, Jak2, Irf5), resulting in decreased IFNγ expression. Right: decreased expression of IFNγ and IFNλ during Bpifa1 deficiency causes downstream downregulation of Irf9, Irf7, Cxcl10, Cxcl9 and IFN-stimulated genes (ISG). Shaded boxes denote lower gene expression in our model. Dashed arrows represent impaired signaling pathways in our model. AEC, airway epithelial cell; APC, antigen-presenting cell; AL, airway lumen; NF-κB, nuclear factor-κB; TNFα, tumor necrosis factor-α; JAK, Janus kinase; STAT, signal transducer and activator of transcription; CXCL, C-X-C motif chemokine ligand.
Paper: BPIFA1 regulates lung neutrophil recruitment and interferon signaling during acute inflammation. Clemente J. Britto, et al. Am J Physiol Lung Cell Mol Physiol. 2019 Feb 1;316(2):L321-L333. PMC6397348, Fig. 9
Pathway figure: Diagram: BPI fold-containing group A member 1 (Bpifa1) regulation of noncanonical Toll-like receptor 4 (TLR4) and interferon (IFN) signaling
